Enzyme: plasmin
EC 3.4.21.7
Class: Hydrolases > Acting on peptide bonds (peptidases) > Serine endopeptidases
Also called: fibrinase; fibrinolysin; actase; serum tryptase; thrombolysin

## Reaction
* Preferential cleavage: Lys! > Arg!
* higher selectivity than trypsin. Converts fibrin into soluble products

## Comment
* Formed from plasminogen by proteolysis which results in multiple forms of the active plasmin. In peptidase family S1 (trypsin family).

## Orthologs
* plasminogen (PLG, K01315): human PLG

## History
* EC 3.4.21.7 created 1961 as EC 3.4.4.14, transferred 1972 to EC 3.4.21.7

## References
* Castellino FJ and Sodetz JM. Rabbit plasminogen and plasmin isozymes. Methods Enzymol 45:273-86 (1976) PMID:138065
* Castellino FJ and Powell JR. Human plasminogen. Methods Enzymol 80 Pt C:365-78 (1981) PMID:6210827
* Robbins KC et al. Human plasmin. Methods Enzymol 80 Pt C:379-87 (1981) PMID:6210828
